Metsulfuron-methyl: biotransformation pathway (enviPath, EAWAG-SOIL)

In the original review the route of degradation of metsulfuron-methyl was examined in 4 soils (four with the 14C-phenyl label and one with the 14C-triazine label) with pHs ranging between 5.2 and 6.7 and %oc between 0.8 and 4.02. Moderate levels of mineralisation were observed (32% with the 14C-phenyl label and 11.4% AR with the 14C-triazine label after 90 to 112 days) and unextractable radioactivity was 12 to 25% AR after 90 to 98 days. Metsulfuron-methyl was rapidly degraded in soil by chemical and biological processes and in non sterile soil, biological processes play a significant role in degradation of both parent and metabolites. Seven metabolites were identified as occurring at >10%: IN-D5803 (ester sulphonamide – 17%), IN-D5119 (acid sulphonamide – 29%), IN-B5685 (phenylurea – 17%), IN-00581 (saccharin – 47%), IN-A4098 (triazine amine – 33%), IN-NC148 (carbamoyl guanidine – 16%) and IN-B5067 (O-desmethyl metsulfuron – 11.6%). These metabolites were detected in studies with both realistic and high dose rates. In field studies the metabolites IN-D5119 (acid sulphonamide), IN-00581 (saccharin) and IN-A4098 (triazine amine) were detected.